Curated chemical-gene interactions, Comparative Toxicogenomics Database
Organism: Bombyx mori

The compound results in decreased activity of protein:
- ACHE (PMID 20797321)

Compound: Physostigmine (MeSH D010830)
